# HypR regulon

Organism: Shewanella amazonensis SB2B
Source: RegPrecise 3
Regulator type: Transcription factor
Regulation mode: activator (repressor)
Size: 11 genes in 7 operons
Method: comparative genomics reconstruction; positions are relative to the first gene's start codon

Regulated operons:
- colA1. Site: ATTGCATACAAT at -38 (score 5). Genes: colA1 (Sama_1077): Microbial collagenase, secreted (EC 3.4.24.3).
- hypE2-hypO. Sites: ATTGTATACAAT at -106 (score 5.3); ATTGCATACATT at -33 (score 4.6). Genes: hypE2 (Sama_1532): Proline racemase /4-hydroxyproline epimerase (EC 5.1.1.8); hypO (Sama_1533): D-amino acid dehydrogenase (EC 1.4.99.1) family protein in hydroxy-L-proline catabolic cluster.
- colA2. Site: AAAATATACAAT at -48 (score 3.7). Genes: colA2 (Sama_1517): Microbial collagenase, secreted (EC 3.4.24.3).
- ampP. Site: ATTGCATGCAAA at -61 (score 4.6). Genes: ampP (Sama_1534): Xaa-Pro aminopeptidase (EC 3.4.11.9).
- COG2423. Site: AGTACATACAAT at -42 (score 3.8). Genes: COG2423 (Sama_2610): Predicted ornithine cyclodeaminase, mu-crystallin homolog.
- hypD-hypE-hypH-hypR. Sites: AATGTATGCAAT at -183 (score 4.6); ATTGTATACAAT at -110 (score 5.3); TTGGTATAAAGA at -19 (score 3.4). Genes: hypD (Sama_1531): 1-pyrroline-4-hydroxy-2-carboxylate deaminase (EC 3.5.4.22); hypE (Sama_1530): Proline racemase / 4-hydroxyproline epimerase (EC 5.1.1.8); hypH (Sama_1529): Ketoglutarate semialdehyde dehydrogenase (EC 1.2.1.26) # hydroxy-L-proline-inducible; hypR (Sama_1528): Predicted regulator for proline and hydroxyproline utilization, GntR family.
- putA. Site: ATTGTATACAAA at -99 (score 5.4). Genes: putA (Sama_2676): Proline dehydrogenase (EC 1.5.99.8) (Proline oxidase) / Delta-1-pyrroline-5-carboxylate dehydrogenase (EC 1.5.1.12).

Biological process: Proline and 4-hydrohyproline utilization
Effector: Proline; 4-hydroxyproline
Regulator family: GntR/Others
Regulator locus tag: Sama_1528
Regulog: HypR - Shewanellaceae
